EC 2.4.1.1: glycogen phosphorylase (BRENDA) (part 4 of 10)
Reaction: [(1->4)-alpha-D-glucosyl]n + phosphate = [(1->4)-alpha-D-glucosyl]n-1 + alpha-D-glucose 1-phosphate

Boeck, B.; Schinzel, R. Purification and characterization of an alpha-glucan phosphorylase from the thermophilic bacterium Thermus thermophilus (1996), Eur. J. Biochem., 239, 150-155.
Organisms: Escherichia coli, Thermus thermophilus
Substrates and products: (dextrin)n-1 + glucose 1-phosphate <=> (dextrin)n + phosphate [Thermus thermophilus, Escherichia coli]; glycogen + glucose 1-phosphate <=> glycogen + phosphate [Thermus thermophilus, Escherichia coli]; maltoheptaose + phosphate <=> maltohexaose + alpha-D-glucose 1-phosphate [Escherichia coli]; maltohexaose + glucose 1-phosphate <=> maltoheptaose + phosphate [Thermus thermophilus]; maltotetraose + glucose 1-phosphate <=> maltopentaose + phosphate [Thermus thermophilus]; maltotetraose + phosphate <=> maltotriose + alpha-D-glucose 1-phosphate [Escherichia coli]; maltotriose + glucose 1-phosphate <=> maltotetraose + phosphate [Thermus thermophilus]; maltotriose + phosphate <=> maltobiose + alpha-D-glucose 1-phosphate [Escherichia coli]; [(1->4)-alpha-D-glucosyl]n + phosphate <=> [(1->4)-alpha-D-glucosyl]n-1 + alpha-D-glucose 1-phosphate [Thermus thermophilus, Escherichia coli]
Cofactors: pyridoxal 5'-phosphate [Escherichia coli]; pyridoxal 5'-phosphate (1.2 mol/subunit) [Thermus thermophilus]
Inhibitors (-): alpha-D-glucose-1-methylenephosphonate (competitive vs. glucose 1-phosphate) [Escherichia coli, Thermus thermophilus]; arsenate [Escherichia coli, Thermus thermophilus]; gluconolactone [Escherichia coli, Thermus thermophilus]; [(alpha-D-glucopyranosyloxy)methyl]phosphonic acid (competitive vs. glucose 1-phosphate) [Escherichia coli, Thermus thermophilus]
Ki: 0.1 mM for alpha-D-glucose-1-methylenephosphonate [Thermus thermophilus]; 0.4 mM for alpha-D-glucose-1-methylenephosphonate [Escherichia coli]; 0.5 mM for arsenate [Escherichia coli]; 0.9 mM for gluconolactone [Escherichia coli]; 3.3 mM for gluconolactone [Thermus thermophilus]; 4.1 mM for arsenate [Thermus thermophilus]
KM: 0.2 mM for maltoheptaose (phosphorolysis) [Escherichia coli]; 0.5 mM for phosphate (phosphorolysis) [Escherichia coli]; 1 mM for glucose 1-phosphate (synthesis) [Escherichia coli]; 1.2 mM for glucose 1-phosphate (synthesis) [Thermus thermophilus]; 1.7 mM for maltoheptaose (phosphorolysis, at 30°C) [Thermus thermophilus]; 1.9 mM for phosphate (phosphorolysis, at 30°C) [Thermus thermophilus]; 2.2 mM for phosphate (phosphorolysis, at 70°C) [Thermus thermophilus]; 2.8 mM for maltotetraose (phosphorolysis, at 30°C) [Thermus thermophilus]; 3.6 mM for maltotetraose (synthesis) [Escherichia coli]; 3.6 mM for maltoheptaose (phosphorolysis, at 70°C) [Thermus thermophilus]; 3.9 mM for maltotetraose (phosphorolysis) [Escherichia coli]; 4.8 mM for maltotetraose (phosphorolysis, at 70°C) [Thermus thermophilus]; 12.7 mM for maltotetraose (synthesis) [Thermus thermophilus]; 13.4 mM for maltotriose (synthesis) [Thermus thermophilus]; 24.5 mM for maltotriose (synthesis) [Escherichia coli]
Subunits: dimer (2 * 93000, most likely subunit composition, SDS-PAGE) [Thermus thermophilus]
Molecular weight: 93000 Da (2 * 93000, most likely subunit composition, SDS-PAGE) [Thermus thermophilus]
pH range: 5.5-6.5 [Thermus thermophilus]
Temperature optimum: 70 °C (50% activity at 90°C) [Thermus thermophilus]
Thermal stability: 70 °C (half-life: 10 h) [Thermus thermophilus]
Purification: ammonium sulfate, Q-Sepharose, Mono Q, gel filtration [Thermus thermophilus]

Weinhausel, A.; Griessler, R.; Krebs, A.; Zipper, P.; Haltrich, D.; Kulbe, K.D.; Nidetzky, B. alpha-1,4-D-Glucan phosphorylase of gram-positive Corynebacterium callunae: isolation, biochemical properties and molecular shape of the enzyme from solution X-ray scattering (1997), Biochem. J., 326, 773-783.
Organisms: Corynebacterium callunae
Protein: DSM 20147
Reaction and mechanism: [(1->4)-alpha-D-glucosyl]n + phosphate = [(1->4)-alpha-D-glucosyl]n-1 + alpha-D-glucose 1-phosphate (sequential mechanism)
Substrates and products: (dextrin)n-1 + glucose 1-phosphate -> (dextrin)n + phosphate; dextrin DP11 + phosphate -> dextrin DP10 + alpha-D-glucose 1-phosphate; dextrin DP9 + phosphate -> dextrin DP8 + alpha-D-glucose 1-phosphate; glycogen + glucose 1-phosphate <=> glycogen + phosphate; glycogen DP14 + phosphate <=> glycogen DP13 + alpha-D-glucose 1-phosphate; maltoheptaose + glucose 1-phosphate <=> maltooctaose + phosphate; maltohexaose + arsenate -> maltopentaose + glucose 1-arsenate; maltohexaose + glucose 1-phosphate <=> maltoheptaose + phosphate; maltopentaose + glucose 1-phosphate <=> maltohexaose + phosphate; maltotetraose + glucose 1-phosphate => maltopentaose + phosphate; maltotriose + glucose 1-phosphate <=> maltotetraose + phosphate; starch + glucose 1-phosphate <=> starch + phosphate; starch DP24 + phosphate <=> starch DP23 + alpha-D-glucose 1-phosphate; [(1->4)-alpha-D-glucosyl]n + phosphate <=> [(1->4)-alpha-D-glucosyl]n-1 + alpha-D-glucose 1-phosphate
Cofactors: pyridoxal 5'-phosphate (0.87 mol/subunit)
Inhibitors (-): (NH4)2SO4 (50-300 mM, weak inhibition); ADP (5 mM, 8% inhibition of glucan phosphorolysis); AMP (1-20 mM, weak inhibition); ATP (5 mM, 10% inhibition of glucan phosphorolysis); D-glucono-delta-lactone (0.05 mM, 90% inhibition of glucan phosphorolysis); D-glucose (50 mM, 30% inhibition of glucan phosphorolysis); molybdate (5 mM, more than 50% inhibition of glucan phosphorolysis); Na2SO4 (50-300 mM, weak inhibition); vanadate (5 mM, more than 50% inhibition of glucan phosphorolysis)
KM: 0.04 mM for starch (phosphorolysis); 0.27 mM for glycogen DP14 (phosphorolysis); 0.47 mM for starch DP24 (synthesis); 0.5 mM for dextrin DP11 (phosphorolysis); 1.04 mM for glucose 1-phosphate (dextrin DP11 synthesis); 1.18 mM for phosphate (dextrin DP9 phosphorolysis); 1.22 mM for dextrin DP9 (phosphorolysis); 2.73 mM for maltopentaose (phosphorolysis); 3.15 mM for maltohexaose (phosphorolysis); 3.72 mM for maltoheptaose (phosphorolysis); 4.32 mM for glycogen DP14 (synthesis); 22.7 mM for arsenate (maltohexaose arsenolysis); 39.86 mM for maltoheptaose (synthesis); 46.48 mM for dextrin DP11 (synthesis)
kcat: 4.9 s-1 for arsenate (maltohexaose arsenolysis); 33.8 s-1 for maltopentaose (phosphorolysis); 34.5 s-1 for glycogen DP14 (phosphorolysis); 38.9 s-1 for maltohexaose (phosphorolysis); 41.3 s-1 for maltoheptaose (phosphorolysis); 47.3 s-1 for dextrin DP9 (phosphorolysis); 50 s-1 for dextrin DP11 (phosphorolysis); 50.5 s-1 for phosphate (dextrin DP9 phosphorolysis); 69.9 s-1 for starch (phosphorolysis); 131 s-1 for glucose 1-phosphate (dextrin DP11 synthesis); 187 s-1 for dextrin DP11 (synthesis); 283 s-1 for glycogen DP14 (synthesis); 300 s-1 for starch DP24 (synthesis); 312 s-1 for maltoheptaose (synthesis)
Specific activity: 33.53 µmol/min/mg
Subunits: dimer (2 * 88000, SDS-PAGE)
Molecular weight: 88000 Da (2 * 88000, SDS-PAGE); 176000 Da (gel filtration)
pH optimum: 5.7-6.1 (glucan synthesis); 7-7.2 (glucan phosphorolysis)
Temperature optimum: 45 °C (glucan phosphorolysis)
Purification: phenyl-Sepharose, maltodextrin-Sepharose 6B, methyl-column

Nidetzky, B.; Griessler, R.; Weinhausel, A.; Haltrich, D.; Kulbe, K.D. Reaction engineering aspects of alpha-1,4-D-glucan phosphorylase catalysis: comparison of plant and bacterial enzymes for the continuous synthesis of D-glucose-1-phosphate (1997), Appl. Biochem. Biotechnol., 63-65, 159-172.
Organisms: Corynebacterium callunae, Solanum tuberosum
Protein: DSM 20147 [Corynebacterium callunae]
KM: 12 mg/ml maltodextrin [Corynebacterium callunae]; 1.3 mg/ml, maltodextrin [Solanum tuberosum]
Specific activity: 6.5 µmol/min/mg [Corynebacterium callunae]
pH optimum: 7.8-8 [Solanum tuberosum]
Temperature optimum: 50-55 °C [Solanum tuberosum, Corynebacterium callunae]
Thermal stability: 30 °C (half-life: 9 d in the presence of 300 mM phosphate) [Corynebacterium callunae]; 30 °C (half-life: 13 d in the presence of 300 mM phosphate) [Solanum tuberosum]; 45 °C (half-life: 20 d in the presence of 600 mM phosphate) [Solanum tuberosum]; 45 °C (half-life: 18 d in the presence of 600 mM phosphate) [Corynebacterium callunae]
Stability: unstable in the absence of phosphate, half-life at 4°C: less than 12 h [Solanum tuberosum, Corynebacterium callunae]

Takata, H.; Takaha, T.; Okada, S.; Takagi, M.; Imanaka, T. Purification and characterization of alpha-glucan phosphorylase from Bacillus stearothermophilus (1998), J. Ferment. Bioeng., 85, 156-161.
Organisms: Geobacillus stearothermophilus
Substrates and products: glycogen + glucose 1-phosphate <=> glycogen + phosphate; maltotetraose + glucose 1-phosphate <=> maltopentaose + phosphate (smallest acceptor for synthesis); starch + glucose 1-phosphate <=> starch + phosphate; [(1->4)-alpha-D-glucosyl]n + phosphate <=> [(1->4)-alpha-D-glucosyl]n-1 + alpha-D-glucose 1-phosphate
Inhibitors (-): ADPglucose (strong inhibition); UDPglucose (strong inhibition)
pH optimum: 7
pH range: 6.5-11
Temperature optimum: 50 °C
Thermal stability: 40 °C
Cloning: expression in Escherichia coli

Oluoha, U.; Ndukwu, E.D. Alpha-glucan phosphorylase from cocoyam (Xanthosoma sagittifolium) tuber: properties and kinetics (1999), Biokemistry, 9, 37-48.
Organisms: Xanthosoma sagittifolium
Protein: cocoyam
Substrates and products: [(1->4)-alpha-D-glucosyl]n + phosphate <=> [(1->4)-alpha-D-glucosyl]n-1 + alpha-D-glucose 1-phosphate
Metals and ions: Ca2+ (activation); Mg2+ (activation)
Activators (+): 5'-AMP (activation of phosphorolysis); indoleacetic acid (activation of phosphorolysis)
Inhibitors (-): ADP; ADPglucose; ATP; Na2SO4
Specific activity: 13.5 µmol/min/mg
Subunits: monomer (1 * 95000)
Molecular weight: 95000 Da (gel filtration)
Purification: ammonium sulfate, affinity chromatography, ion-exchange, gel filtration

Watson, K.A.; McCleverty, C.; Geremia, S.; Cottaz, S.; Driguez, H.; Johnson, L.N. Phosphorylase recognition and phosphorolysis of its oligosaccharide substrate: answers to a long outstanding question (1999), EMBO J., 18, 4619-4632.
Organisms: Escherichia coli
Inhibitors (-): 4-S-alpha-D-glucopyranosyl-4-thiomaltotetraose; acarbose (poor inhibition)
Ki: 0.0015 mM for 4-S-alpha-D-glucopyranosyl-4-thiomaltotetraose
Variants: D339A (significantly reduced activity); E382A (significantly reduced activity); E88A (significantly reduced activity); H341A (significantly reduced activity); H571L (significantly reduced activity); T378G (significantly reduced activity); Y280A (significantly reduced activity)

Schinzel, R.; Nidetzky, B. Bacterial alpha-glucan phosphorylases (1999), FEMS Microbiol. Lett., 171, 73-79.
Organisms: Corynebacterium callunae, Escherichia coli, Klebsiella pneumoniae, Streptococcus salivarius, Thermus thermophilus
Natural substrates and products: (maltodextrin)n-1 + alpha-D-glucose 1-phosphate <=> (maltodextrin)n + phosphate (maltodextrin phosphorylase is involved in the utilization of maltodextrins) [Escherichia coli]
Substrates and products: (dextrin)n-1 + glucose 1-phosphate <=> (dextrin)n + phosphate [Thermus thermophilus, Corynebacterium callunae]; (dextrin)n-1 + glucose 1-phosphate <=> (dextrin)n + phosphate (preferred substrate) [Klebsiella pneumoniae, Streptococcus salivarius]; (dextrin)n-1 + glucose 1-phosphate <=> (dextrin)n + phosphate (maltodextrin phosphorylase, preferred substrate) [Escherichia coli]; amylopectin + glucose 1-phosphate <=> amylopectin + phosphate [Klebsiella pneumoniae]; amylopectin + glucose 1-phosphate <=> amylopectin + phosphate (preferred substrate) [Corynebacterium callunae]; glycogen + glucose 1-phosphate -> glycogen + phosphate [Thermus thermophilus, Klebsiella pneumoniae, Streptococcus salivarius, Corynebacterium callunae]; glycogen + glucose 1-phosphate -> glycogen + phosphate (preferred substrate of glycogen phosphorylase) [Escherichia coli]
Inhibitors (-): not inhibited by cyclodextrin [Corynebacterium callunae]

Yu, Y.; Mu, H.H.; Wasserman, B.P.; Carman, G.M. Identification of the maize amyloplast stromal 112-kD protein as a plastidic starch phosphorylase (2001), Plant Physiol., 125, 351-359.
Organisms: Zea mays
KM: 0.13 mg/ml amylopectin, 0.45 mg/ml glycogen
Localisation: amyloplast (stroma)

Albrecht, T.; Koch, A.; Lode, A.; Greve, B.; Schneider-Mergener, J.; Steup, M. Plastidic (Pho1-type) phosphorylase isoforms in potato (Solanum tuberosum L.) plants: expression analysis and immunochemical characterization (2001), Planta, 213, 602-613.
Organisms: Solanum tuberosum
Localisation: chloroplast (phosphorylases 1a and 1b); cytoplasm (phosphorylase 2)
Source tissue: tuber (very low expression of phosphorylase 1b, constitutive exprsssion of phosphorylase 1a in parenchyma cells)

Takaha, T.; Yanase, M.; Takata, H.; Okada, S. Structure and properties of Thermus aquaticus alpha-glucan phosphorylase expressed in Escherichia coli (2001), J. Appl. Glycosci., 48, 71-78.
Organisms: Thermus aquaticus
Protein: Q9FDQ9
Substrates and products: maltotriose + glucose 1-phosphate <=> maltotetraose + phosphate; [(1->4)-alpha-D-glucosyl]n + phosphate <=> [(1->4)-alpha-D-glucosyl]n-1 + alpha-D-glucose 1-phosphate
pH optimum: 7 (synthesis); 8 (phosphorolysis)
Temperature optimum: 50 °C (synthesis); 80-85 °C (phosphorolysis)
Cloning: expression in Escherichia coli

Mu, H.H.; Yu, Y.; Wasserman, B.P.; Carman, G.M. Purification and characterization of the maize amyloplast stromal 112-kDa starch phosphorylase (2001), Arch. Biochem. Biophys., 388, 155-164.
Organisms: Zea mays
Substrates and products: amylopectin + glucose 1-phosphate -> amylopectin + phosphate; glycogen + glucose 1-phosphate -> glycogen + phosphate
Inhibitors (-): ADPglucose (2.5 mM, 80% inhibition of stromal phosphorylase); diethyldicarbonate (0.84 mM, 50% inhibition); Hg2+ (1 mM, 77% inhibition of stromal phosphorylase); p-chloromercuriphenylsulfonic acid (1 mM, 88% inhibition of stromal phosphorylase); Phenylglyoxal (12 mM, 50% inhibition)
KM: 0.017 mM for amylopectin (stromal phosphorylase, synthesis); 0.028 mM for amylopectin (stromal phosphorylase, phosphorolysis); 0.08 mM for maltoheptaose (stromal phosphorylase, synthesis); 0.1 mM for maltoheptaose (stromal phosphorylase, phosphorolysis); 0.16 mM for maltohexaose (stromal phosphorylase, synthesis); 0.21 mM for maltohexaose (stromal phosphorylase, phosphorolysis); 0.23 mM for maltopentaose (stromal phosphorylase, phosphorolysis); 0.25 mM for glycogen (stromal phosphorylase, synthesis); 0.27 mM for maltopentaose (stromal phosphorylase, synthesis); 0.57 mM for maltotetraose (stromal phosphorylase, synthesis); 0.94 mM for glycogen (stromal phosphorylase, phosphorolysis); 1.51 mM for glucose 1-phosphate (stromal phosphorylase); 2.26 mM for phosphate (stromal phosphorylase)
Specific activity: 67.5 µmol/min/mg (stromal phosphorylase)
Localisation: amyloplast (stroma)
Source tissue: kernel
Subunits: dimer (2 * 112000, stromal phosphorylase, SDS-PAGE)
Molecular weight: 112000 Da (2 * 112000, stromal phosphorylase, SDS-PAGE)
pH optimum: 5.5-7 (phosphorolysis); 5.5-6.5 (synthesis)
Temperature optimum: 40 °C
Thermal stability: 50 °C (stromal phosphorylase, 10% losss of activity after 15 min); 60 °C (stromal phosphorylase, 93% loss of activity after 15 min)
Purification: stromal phosphorylase, ammonium sulfate, Sephacryl 300 Hr, starch adsorption, Q-Sepharose, Mono Q

Oikonomakos, N.G.; Kosmopoulou, M.; Zographos, S.E.; Leonidas, D.D.; Chrysina, E.D.; Somsak, L.; Nagy, V.; Praly, J.P.; Docsa, T.; Toth, B.; Gergely, P. Binding of N-acetyl-N'-beta-D-glucopyranosyl urea and N-benzoyl-N'-beta-D-glucopyranosyl urea to glycogen phosphorylase b: kinetic and crystallographic studies (2002), Eur. J. Biochem., 269, 1684-1696.
Organisms: Oryctolagus cuniculus
Inhibitors (-): glucopyranosylidene spirohydantoin (most effective glucose analogue inhibitor for glycogen phosphorylase b); glucopyranosylidene spirothiohydantoin (muscle and liver phosphorylase b, strong competitive inhibition vs. phosphate and glycogen)
Ki: 0.0023 mM for glucopyranosylidene spirothiohydantoin (muscle phosphorylase b, vs. phosphate); 0.0028 mM for glucopyranosylidene spirothiohydantoin (muscle phosphorylase b, vs. glycogen); 0.0031 mM for glucopyranosylidene spirohydantoin
Source tissue: liver; muscle
Crystal structure: crystal structure of glycogen phosphorylase beta-glucopyranosylidene spirothiohydantoin complex at 2.26 A resolution

Geremia, S.; Campagnolo, M.; Schinzel, R.; Johnson, L.N. Enzymatic catalysis in crystals of Escherichia coli maltodextrin phosphorylase (2002), J. Mol. Biol., 322, 413-423.
Organisms: Escherichia coli
Protein: malP (P00490)
Reaction and mechanism: [(1->4)-alpha-D-glucosyl]n + phosphate = [(1->4)-alpha-D-glucosyl]n-1 + alpha-D-glucose 1-phosphate (proposal for catalytic mechanism)

Oikonomakos, N.G.; Chrysina, E.D.; Kosmopoulou, M.N.; Leonidas, D.D. Crystal structure of rabbit muscle glycogen phosphorylase a in complex with a potential hypoglycaemic drug at 2.0 A resolution (2003), Biochim. Biophys. Acta, 1647, 325-332.
Organisms: Oryctolagus cuniculus
Inhibitors (-): CP320626 (hypoglycaemic drug, potent inhibitor of liver and muscle glycogen phosphorylase a)
Crystal structure: crystal structure of muscle glycogen phosphorylase a in complex with glucose and in complex with both glucose and CP320626 at 2.0 A resolution

Hirata, Y.; Atsumi, M.; Ohizumi, Y.; Nakahata, N. Mastoparan binds to glycogen phosphorylase to regulate sarcoplasmic reticular Ca2+ release in skeletal muscle (2003), Biochem. J., 371, 81-88.
Organisms: Oryctolagus cuniculus
Protein: PYGM (P00489)
Natural substrates and products: mastoparan binds to the enzyme to negatively regulate sarcoplasmic reticular Ca2+ release in skeletal muscle involving the ryanodine receptor, overview
Substrates and products: the enzyme specifically binds to mastoparan, a wasp venom toxin
Localisation: cytoplasm; sarcoplasmic reticulum (mastoparan dissociates the enzyme from the heavy fraction of the sarcoplasmic reticulum, i.e. HSR)
Source tissue: skeletal muscle
Subunits: x * 97000, SDS-PAGE; proteolytic digestion pattern, amino acid sequence determination
Molecular weight: 97000 Da (x * 97000, SDS-PAGE)
Purification: from muscle, to homogeneity by several chromatographic steps and preparative SDS-PAGE
Names used: glycogen phosphorylase; GP

Schwarz, A.; Pierfederici, F.M.; Nidetzky, B. Catalytic mechanism of alpha-retaining glucosyl transfer by Corynebacterium callunae starch phosphorylase: the role of histidine-334 examined through kinetic characterization of site-directed mutants (2005), Biochem. J., 387, 437-445.
Organisms: Corynebacterium callunae
Reaction and mechanism: [(1->4)-alpha-D-glucosyl]n + phosphate = [(1->4)-alpha-D-glucosyl]n-1 + alpha-D-glucose 1-phosphate (catalytic mechanism of alpha-retaining glucosyl transfer, His334 is involved in selectively stabilizing the oxycarbenium ion-like transition state of the reaction, ligand binding)
Substrates and products: (1,4-alpha-D-glucosyl)n + phosphate <=> (1,4-alpha-D-glucosyl)n-1 + alpha-D-glucose 1-phosphate (polysaccharide substrates are starch and glycogen, phosphorolysis is the preferred reaction, maltotetraose is the smallest substrate accepted); (1,4-alpha-D-glucosyl)n-1 + alpha-D-xylose 1-phosphate <=> alpha-D-xylose-(1,4-alpha-D-glucosyl)n + phosphate (polysaccharide substrate is starch, very low activity); glycogen + glucose 1-phosphate -> glycogen + phosphate; maltopentaose + phosphate <=> maltotetraose + alpha-D-glucose 1-phosphate; starch + glucose 1-phosphate -> starch + phosphate
Cofactors: pyridoxal 5'-phosphate
Inhibitors (-): D-gluconic acid 1,5-lactone
KM: stopped-flow and steady-state kinetics, wild-type and mutant enzymes; 0.23 mM for starch (pH 7.0, 30°C, recombinant wild-type enzyme, phosphorolysis); 0.25 mM for starch (pH 7.0, 30°C, recombinant mutant H334A, phosphorolysis); 0.32 mM for starch (pH 7.0, 30°C, recombinant mutant H334Q, phosphorolysis); 0.85 mM for alpha-D-glucose 1-phosphate (pH 7.0, 30°C, recombinant wild-type enzyme, synthesis); 1 mM for starch (pH 7.0, 30°C, recombinant mutant H334N, phosphorolysis); 1.1 mM for alpha-D-glucose 1-phosphate (pH 7.0, 30°C, recombinant mutant H334Q, synthesis); 1.3 mM for alpha-D-glucose 1-phosphate (pH 7.0, 30°C, recombinant mutant H334N, synthesis); 1.6 mM for glycogen (pH 7.0, 30°C, recombinant wild-type enzyme and mutant H334A, phosphorolysis); 1.7 mM for glycogen (pH 7.0, 30°C, recombinant mutant H334Q, phosphorolysis); 1.8 mM for alpha-D-glucose 1-phosphate (pH 7.0, 30°C, recombinant mutant H334A, synthesis); 3.5 mM for maltopentaose (pH 7.0, 30°C, recombinant mutant H334A, phosphorolysis); 3.8 mM for maltopentaose (pH 7.0, 30°C, recombinant wild-type enzyme, phosphorolysis); 4.1 mM for maltopentaose (pH 7.0, 30°C, recombinant mutant H334Q, phosphorolysis); 6.8 mM for phosphate (pH 7.0, 30°C, recombinant wild-type enzyme, phosphorolysis); 12 mM for phosphate (pH 7.0, 30°C, recombinant mutants H334A and H334Q, phosphorolysis); 13 mM for phosphate (pH 7.0, 30°C, recombinant mutant H334N, phosphorolysis); 16 mM for glycogen (pH 7.0, 30°C, recombinant mutant H334N, phosphorolysis); 103 mM for maltopentaose (pH 7.0, 30°C, recombinant mutant H334N, phosphorolysis)
kcat: 0.00048 s-1 for alpha-D-xylose 1-phosphate (pH 7.0, 30°C, recombinant mutant H334N, synthesis); 0.0026 s-1 for alpha-D-xylose 1-phosphate (pH 7.0, 30°C, recombinant wild-type enzyme, synthesis); 0.0028 s-1 for alpha-D-xylose 1-phosphate (pH 7.0, 30°C, recombinant mutant H334A, synthesis); 0.0066 s-1 for alpha-D-xylose 1-phosphate (pH 7.0, 30°C, recombinant mutant H334Q, synthesis); 0.52 s-1 for starch (pH 7.0, 30°C, recombinant mutant H334Q, phosphorolysis); 0.68 s-1 for alpha-D-glucose 1-phosphate (pH 7.0, 30°C, recombinant mutant H334Q, synthesis); 1.27 s-1 for alpha-D-glucose 1-phosphate (pH 7.0, 30°C, recombinant mutant H334N, synthesis); 1.5 s-1 for starch (pH 7.0, 30°C, recombinant mutant H334N, phosphorolysis); 49 s-1 for alpha-D-glucose 1-phosphate (pH 7.0, 30°C, recombinant mutant H334A, synthesis); 52 s-1 for alpha-D-glucose 1-phosphate (pH 7.0, 30°C, recombinant wild-type enzyme, synthesis); 74 s-1 for starch (pH 7.0, 30°C, recombinant wild-type enzyme, phosphorolysis); 80 s-1 for starch (pH 7.0, 30°C, recombinant mutant H334A, phosphorolysis)
Variants: H334A (site-directed mutagenesis, catalytic efficiency in the phosphorolysis reaction is similar to the wild-type enzyme, 50fold reduced binding of alpha-D-glucose 1-phosphate compared to the wild-type enzyme); H334N (site-directed mutagenesis, 50fold reduced catalytic efficiency in the phosphorolysis reaction and highly reduced selectivity for alpha-D-glucose 1-phosphate, versus alpha-D-xylose 1-phosphate, in the synthesis reaction with 10fold reduced binding of alpha-D-glucose 1-phosphate compared to the wild-type enzyme); H334Q (site-directed mutagenesis, 150fold reduced catalytic efficiency in the phosphorolysis reaction and highly reduced selectivity for alpha-D-glucose 1-phosphate, versus alpha-D-xylose 1-phosphate, in the synthesis reaction with 10fold reduced binding of alpha-D-glucose 1-phosphate compared to the wild-type enzyme)
pH optimum: 7 (assay at)
Temperature optimum: 30 °C (assay at)
Cloning: expression of wild-type and mutant enzymes in Escherichia coli
Purification: recombinant wild-type and mutant enzymes from Escherichia coli
Names used: starch phosphorylase

Chrysina, E.D.; Kosmopoulou, M.N.; Kardakaris, R.; Bischler, N.; Leonidas, D.D.; Kannan, T.; Loganathan, D.; Oikonomakos, N.G. Binding of beta-D-glucopyranosyl bismethoxyphosphoramidate to glycogen phosphorylase b: kinetic and crystallographic studies (2005), Bioorg. Med. Chem., 13, 765-772.
Organisms: Oryctolagus cuniculus
Protein: PYGM (P00489)
Reaction and mechanism: [(1->4)-alpha-D-glucosyl]n + phosphate = [(1->4)-alpha-D-glucosyl]n-1 + alpha-D-glucose 1-phosphate (catalytic site structure)
Substrates and products: (1,4-alpha-D-glucosyl)n + phosphate <=> (1,4-alpha-D-glucosyl)n-1 + alpha-D-glucose 1-phosphate (polysaccharide substrate is glycogen)
Inhibitors (-): beta-D-glucopyranosyl bismethoxyphosphoramidate (weak competitive inhibitor, binds at the catalytic site and induces conformational changes in the vicinity of the site, inhibition mechanism, overview)
Ki: 5.9 mM for beta-D-glucopyranosyl bismethoxyphosphoramidate (pH 6.8, 30°C, versus alpha-D-glucose 1-phosphate, synthesis reaction)
Source tissue: muscle
pH optimum: 6.8 (assay at, synthesis reaction)
Temperature optimum: 30 °C (assay at, synthesis reaction)
Crystal structure: enzyme complexed with inhibitor beta-D-glucopyranosyl bismethoxyphosphoramidate by soaking of native enzyme crystals in 150 mM inhibitor 7.5 h prior to diffraction data collection, X-ray diffraction structure determination and analysis at 1.83 A resolution, modeling
Names used: glycogen phosphorylase b; GP

Hsu, J.H.; Yang, C.C.; Su, J.C.; Lee, P.D. Purification and characterization of a cytosolic starch phosphorylase from etiolated rice seedlings (2004), Bot. Bull. Acad. Sin., 45, 187-196.
Organisms: Oryza sativa
Protein: cv. Tainong 67, enzyme Pho1
Natural substrates and products: (1,4-alpha-D-glucosyl)n + phosphate <=> (1,4-alpha-D-glucosyl)n-1 + alpha-D-glucose 1-phosphate (polysaccharide substrate is starch, phosphorolysis is the physiologic reaction of the starch degrading enzyme)
Substrates and products: (1,4-alpha-D-glucosyl)n + phosphate <=> (1,4-alpha-D-glucosyl)n-1 + alpha-D-glucose 1-phosphate (polysaccharide substrates are soluble starch and Zulkowsky soluble starch, amylopectin, glycogen, and dextrin, amyylopectin is the best substrate); amylopectin + phosphate -> amylopectin + D-glucose-1-phosphate; dextrin + alpha-D-glucose 1-phosphate -> dextrin + phosphate; glycogen + phosphate <=> alpha-D-glucan + alpha-D-glucose 1-phosphate; maltodecaose + alpha-D-glucose 1-phosphate <=> ? + phosphate (low activity); maltoheptaose + alpha-D-glucose 1-phosphate <=> maltooctaose + phosphate (low activity); maltohexaose + alpha-D-glucose 1-phosphate <=> maltoheptaose + phosphate (low activity); maltononaose + alpha-D-glucose 1-phosphate <=> maltodecaose + phosphate (low activity); maltooctaose + alpha-D-glucose 1-phosphate <=> maltononaose + phosphate (low activity); maltopentaose + alpha-D-glucose 1-phosphate <=> maltohexaose + phosphate; maltotetraose + alpha-D-glucose 1-phosphate <=> maltopentaose + phosphate; substrate specificity, no or nearly no activity with glucose, maltose, and maltotriose, overview; soluble starch + phosphate -> ?
Metals and ions: not affected by Na+, K+, Mg2+, Ca2+
Activators (+): 2-mercaptoethanol (slight activation); DTT (slight activation); glutathione (slight activation); L-cysteine (slight activation)
Inhibitors (-): ADP-glucose (strong inhibition); AMP (slight inhibition); Cyclodextrins; D-fructose 6-phosphate (strong inhibition); D-mannose 1-phosphate (strong inhibition); IMP (slight inhibition); no or poor inhibition by ribose 5-phosphate, glucose 6-phosphate, fructose-1,6-bisphosphate, ADP and UDP; UDP-glucose (strong inhibition)
KM: 0.0046 mM for amylopectin (pH 5.5, 37°C, synthesis reaction); 0.0106 mM for soluble starch (pH 5.5, 37°C, synthesis reaction); 0.0138 mM for glycogen (pH 5.5, 37°C, synthesis reaction); 0.0261 mM for soluble starch (pH 5.5, 37°C, synthesis reaction); 0.0418 mM for Dextrin (pH 5.5, 37°C, synthesis reaction); 2.1 mM for alpha-D-glucose 1-phosphate (pH 5.5, 37°C, synthesis reaction)
Specific activity: substrate specificity; 1.8 µmol/min/mg (purified enzyme)
Localisation: cytosol
Source tissue: seedling (etiolated, low enzyme content)
pH optimum: 5 (synthesis reaction); 6 (assay at, phosphorolysis reaction)
Temperature optimum: 45-50 °C
pH stability: 7 (most stable at)
Storage: purified enzyme in 50 mM imidazole, pH 7.0, 1 mM EDTA, 1 mM DTT, at 4°C, at least 2 weeks stable
Purification: from seedlings, 299fold to homogeneity by protamine sulfate and ammonium sulfate fractionation, anion exchange chromatography, and dextrin affinity chromatography
Names used: alpha-glucan phosphorylase; PHO; SP; starch phosphorylase

Bacca, H.; Huvet, A.; Fabioux, C.; Daniel, J.Y.; Delaporte, M.; Pouvreau, S.; Van Wormhoudt, A.; Moal, J. Molecular cloning and seasonal expression of oyster glycogen phosphorylase and glycogen synthase genes (2005), Comp. Biochem. Physiol. B, 140B, 635-646.
Organisms: Crassostrea gigas
Protein: Q596I0 (regulation of gene expression according to seasonal variation in glycogen content)
Source tissue: gonad strong expression; labial gland strong expression
Subunits: x * 89629, calculated
Molecular weight: 89629 x * 89629, calculated
Application: biotechnology enzyme is a useful marker in the regulation of of glycogen metabolism and reproduction of Crassostrea gigas Crassostrea gigas
Names used: GPH

Buschiazzo, A.; Ugalde, J.E.; Guerin, M.E.; Shepard, W.; Ugalde, R.A.; Alzari, P.M. Crystal structure of glycogen synthase: homologous enzymes catalyze glycogen synthesis and degradation (2004), EMBO J., 23, 3196-3205.
Organisms: Oryctolagus cuniculus
Natural substrates and products: (1,4-alpha-D-glucosyl)n + phosphate <=> (1,4-alpha-D-glucosyl)n-1 + alpha-D-glucose 1-phosphate (polysaccharide substrate is glycogen, first step in glycogen breakdown removing one glucose at a time)
Substrates and products: (1,4-alpha-D-glucosyl)n + phosphate <=> (1,4-alpha-D-glucosyl)n-1 + alpha-D-glucose 1-phosphate (polysaccharide substrate is glycogen, phosphorolysis is the preferred reaction)
Metals and ions: no metal binding
Source tissue: muscle
Subunits: enzyme has 2 distinct Rossmann domains separated by a large cleft that permits important flexibility, crystal structure, 1A8I, comparison with the glycogen synthase and amino acid sequence alignment
Names used: glycogen phosphorylase; GP; enzyme belongs to the GT-B-fold glycosyltransferase superfamily

Griessler, R.; Psik, B.; Schwarz, A.; Nidetzky, B. Relationships between structure, function and stability for pyridoxal 5'-phosphate-dependent starch phosphorylase from Corynebacterium callunae as revealed by reversible cofactor dissociation studies (2004), Eur. J. Biochem., 271, 3319-3329.
Organisms: Corynebacterium callunae
Substrates and products: maltohexaose + alpha-D-glucose 1-phosphate <=> maltoheptaose + phosphate
Cofactors: pyridoxal 5'-phosphate (dependent on, reversible dissociation study)
Inhibitors (-): maltohexaose causes negligible substrate inhibition with Ki of 360 mM
KM: 2.65 mM for maltohexaose (recombinant wild-type enzyme); 6 mM for phosphate (recombinant wild-type enzyme)
Variants: R226A (site-directed mutagenesis, mutant enzyme shows 4fold increased inactivation rate during subunit dissociation at 30°C in absence of an oxyanion, but similar stability in presence of 5 mM sulfate or phosphate compared to the wild-type enzyme); R234A (site-directed mutagenesis, mutant enzyme shows 4fold reduced inactivation rate during subunit dissociation at 30°C in absence of an oxyanion, but reduced stability in presence of 5 mM sulfate or phosphate compared to the wild-type enzyme, 8fold reduced affinity for phosphate); R242A (site-directed mutagenesis, mutant enzyme shows 4fold reduced inactivation rate during subunit dissociation at 30°C in absence of an oxyanion, but reduced stability in presence of 5 mM phosphate compared to the wild-type enzyme, 20fold reduced affinity for phosphate); S224A (site-directed mutagenesis, mutant enzyme shows 4fold increased inactivation rate during subunit dissociation at 30°C in absence of an oxyanion, but similar stability in presence of 5 mM sulfate or phosphate compared to the wild-type enzyme); S238A (site-directed mutagenesis, mutant enzyme shows 4fold increased inactivation rate during subunit dissociation at 30°C in absence of an oxyanion, but similar stability in presence of 5 mM sulfate or phosphate compared to the wild-type enzyme)
Subunits: dimer (homodimer, can be reversibly dissociated at 30°C in 0.4 M imidazole citrate buffer, pH 7.5, and 0.1 mM L-cysteine into native-like folded subunits with release of cofactor pyridoxal 5'-phosphate and loss of activity, phosphate and sulfate protect against inactivation via dissociation, overview); an enzyme subunit does not form hybrid dimers with a subunit of Escherichia coli maltodextrin phosphorylase
pH optimum: 7 (assay at)
pH range: 5-8
Temperature optimum: 30 °C (assay at)
Thermal stability: 50 °C (pH 7.0, in presence of pyridoxal 5'-phosphate, stable)
Stability: half-lives of wild-type and mutant enzymes under dissociation/inactivation conditions at 30°C and pH 7.0 in 0.4 M imidazole citrate buffer, pH 7.5, and 0.1 mM L-cysteine, overview
Renaturation: reconstitution of wild-type and mutant apoenzymes with cofactor pyridoxal 5'-phosphate, the rate of regained activity is increased up to 4.5fold by addition of phosphate, recovery of 60% and 5% wild-type activity at 3 mM and 5 mM, rate of recovery with mutant enzymes, respectively, pyridoxal does not recover the activity, rate of recovery with mutant enzymes, overview
Names used: starch phosphorylase; StP